Riboflavin biosynthesis in Buchnera aphidicola subsp. Baizongia pistaciae (strain Bp)

Class: Cofactor biosynthesis

Sub-pathway: 2-hydroxy-3-oxobutyl phosphate from D-ribulose 5-phosphate
Step 1 of 1: 3,4-dihydroxy-2-butanone 4-phosphate synthase, gene ribB (bbp_056), UniProt P59556, EC 4.1.99.12
  D-ribulose 5-phosphate = (2S)-2-hydroxy-3-oxobutyl phosphate + formate + H(+) [RHEA:18457]
  Cofactors: Mg(2+), Mn(2+)
  Evidence for the pathway: by sequence model

Sub-pathway: 5-amino-6-(D-ribitylamino)uracil from GTP
Step 1 of 4: GTP cyclohydrolase-2, gene ribA (bbp_252), UniProt P59555, EC 3.5.4.25
  GTP + 4 H2O = 2,5-diamino-6-hydroxy-4-(5-phosphoribosylamino)-pyrimidine + formate + 2 phosphate + 3 H(+) [RHEA:23704]
  Cofactors: Zn(2+)
  Function: Catalyzes the conversion of GTP to 2,5-diamino-6-ribosylamino-4(3H)-pyrimidinone 5'-phosphate (DARP), formate and pyrophosphate.
  Evidence for the pathway: by sequence model
Step 2 of 4: Riboflavin biosynthesis protein RibD, gene ribD (bbp_408), UniProt Q89AB0, EC 3.5.4.26, 1.1.1.193
  2,5-diamino-6-hydroxy-4-(5-phosphoribosylamino)-pyrimidine + H2O + H(+) = 5-amino-6-(5-phospho-D-ribosylamino)uracil + NH4(+) [RHEA:21868]
  5-amino-6-(5-phospho-D-ribitylamino)uracil + NADP(+) = 5-amino-6-(5-phospho-D-ribosylamino)uracil + NADPH + H(+) [RHEA:17845]
  Cofactors: Zn(2+)
  Function: Converts 2,5-diamino-6-(ribosylamino)-4(3h)-pyrimidinone 5'-phosphate into 5-amino-6-(ribosylamino)-2,4(1h,3h)-pyrimidinedione 5'-phosphate.
Step 3 of 4: Riboflavin biosynthesis protein RibD, gene ribD (bbp_408), UniProt Q89AB0, EC 3.5.4.26, 1.1.1.193
  2,5-diamino-6-hydroxy-4-(5-phosphoribosylamino)-pyrimidine + H2O + H(+) = 5-amino-6-(5-phospho-D-ribosylamino)uracil + NH4(+) [RHEA:21868]
  5-amino-6-(5-phospho-D-ribitylamino)uracil + NADP(+) = 5-amino-6-(5-phospho-D-ribosylamino)uracil + NADPH + H(+) [RHEA:17845]
  Cofactors: Zn(2+)

Sub-pathway: riboflavin from 2-hydroxy-3-oxobutyl phosphate and 5-amino-6-(D-ribitylamino)uracil
Step 1 of 2: 6,7-dimethyl-8-ribityllumazine synthase, gene ribH (bbp_407), UniProt Q89AB1, EC 2.5.1.78
  (2S)-2-hydroxy-3-oxobutyl phosphate + 5-amino-6-(D-ribitylamino)uracil = 6,7-dimethyl-8-(1-D-ribityl)lumazine + phosphate + 2 H2O + H(+) [RHEA:26152]
  Function: Catalyzes the formation of 6,7-dimethyl-8-ribityllumazine by condensation of 5-amino-6-(D-ribitylamino)uracil with 3,4-dihydroxy-2-butanone 4-phosphate. This is the penultimate step in the biosynthesis of riboflavin.
  Evidence for the pathway: by sequence model
Step 2 of 2: Riboflavin synthase, gene ribE (bbp_107), UniProt Q89AX1, EC 2.5.1.9
  2 6,7-dimethyl-8-(1-D-ribityl)lumazine + H(+) = 5-amino-6-(D-ribitylamino)uracil + riboflavin [RHEA:20772]
  Function: Catalyzes the dismutation of two molecules of 6,7-dimethyl-8-ribityllumazine, resulting in the formation of riboflavin and 5-amino-6-(D-ribitylamino)uracil.
